Receptor: GUCY2D
Organism: Homo sapiens
Protein name: Retinal guanylyl cyclase 1

Ligands in cell-cell communication lists:
- GUCA2B (Guanylate cyclase activator 2B): listed by Baccin 2019 (via LIANA), CellTalkDB, Cellinker (via LIANA), ConnectomeDB2025, LIANA consensus, LRdb, NicheNet v2, OmniPath ligrecextra, Ramilowski 2015, connectomeDB2020, iTALK; secreted ligand; inferred from the human pair; literature supported; PMID 9698373
- GUCA1A (Guanylyl cyclase-activating protein 1): listed by Guide to Pharmacology (via LIANA), OmniPath ligrecextra; stimulation; PMID 9931003
- GUCA1B (Guanylyl cyclase-activating protein 2): listed by Guide to Pharmacology (via LIANA), OmniPath ligrecextra; stimulation; PMID 9931003
- Adenosine triphosphate: listed by MetaLinksDB; metabolite binding; score 896; metabolite inhibition
- Calcium: listed by MetaLinksDB; metabolite binding; score 954
- Chloride ion: listed by MetaLinksDB; metabolite binding; score 675
- Cyclic GMP: listed by MetaLinksDB; metabolite activation; score 960
- Glycerol: listed by MetaLinksDB; metabolite binding; score 517
- Guanosine triphosphate: listed by MetaLinksDB; metabolite activation; score 933
- NECTIN3 (Nectin-3): listed by NicheNet v2
- NECTIN4 (Nectin-4): listed by NicheNet v2
- Nitric oxide: listed by MetaLinksDB; metabolite activation; score 978
- Oleic acid: listed by MetaLinksDB; metabolite binding; score 517
- Sulfate: listed by MetaLinksDB; metabolite binding; score 706